MNXR169314: chlorophyllide a reductase

Reaction: 2 oxidized [2Fe-2S]-[ferredoxin] (MNXM1089881) + ADP (MNXM40333) + bacteriochlorophyllide a (MNXM726542) + phosphate (MNXM9) = 2 reduced [2Fe-2S]-[ferredoxin] (MNXM1089882) + ATP (MNXM3) + 3-acetyl-3-devinylchlorophyllide a (MNXM730452) + H2O (WATER)
Not balanced or not checked.
Compounds:
- oxidized [2Fe-2S]-[ferredoxin] (MNXM1089881; rheaG:10000)
- ADP (MNXM40333; chebi:456216), C10H12N5O10P2, charge -3, SMILES NC1=NC=NC2=C1N=CN2[C@@H]1O[C@H](COP(=O)([O-])OP(=O)([O-])[O-])[C@@H](O)[C@H]1O
- bacteriochlorophyllide a (MNXM726542; chebi:90795), C35H34MgN4O6, charge -2, SMILES CC[C@H]1C2=CC3=C(C)C4=C5C(=C6[C@@H](CCC(=O)[O-])[C@H](C)C7=[N+]6[Mg-2]6(N8C(=C7)C(C)=C(C(C)=O)C8=CC(=[N+]26)[C@@H]1C)N35)[C-](C(=O)OC)C4=O
- phosphate (MNXM9; chebi:43474), HO4P, charge -2, SMILES [H]OP(=O)([O-])[O-]
- reduced [2Fe-2S]-[ferredoxin] (MNXM1089882; rheaG:10001)
- ATP (MNXM3; chebi:30616), C10H12N5O13P3, charge -4, SMILES NC1=NC=NC2=C1N=CN2[C@@H]1O[C@H](COP(=O)([O-])OP(=O)([O-])OP(=O)([O-])[O-])[C@@H](O)[C@H]1O
- 3-acetyl-3-devinylchlorophyllide a (MNXM730452; chebi:90794), C35H32MgN4O6, charge -2, SMILES CCC1=C(C)C2=[N+]3C1=CC1=C(C)C4=C5C(=C6[C@@H](CCC(=O)[O-])[C@H](C)C7=[N+]6[Mg-2]3(N3C(=C7)C(C)=C(C(C)=O)C3=C2)N15)[C-](C(=O)OC)C4=O
- H2O (WATER; mnx:WATER), H2O, charge 0, SMILES [H]O[H]
EC numbers: 1.3.7.15 (chlorophyllide a reductase)

The same reaction in each source database:
- Rhea 48944: bacteriochlorophyllide a + 2 oxidized [2Fe-2S]-[ferredoxin] + ADP + phosphate = 3-acetyl-3-devinylchlorophyllide a + 2 reduced [2Fe-2S]-[ferredoxin] + ATP + H2O + H(+)
